Type: protein
Organism: Homo sapiens

Curated causal relations that act on it:
Ub:E1 (UBA1 substrate) (complex: UBA1, Ubiquitin) up-regulates the activity of [this protein] by ubiquitination.
  Evidence (PMID 34199813; Homo sapiens): The ubiquitination process is mediated sequentially by three classes of enzymes consisting of a Ub-activating enzyme E1, a Ub-conjugating enzyme E2, and a Ub ligase E3. Ub is first activated by E1 in an adenosine 5′-triphosphate (ATP)-dependent manner t

Ub:E1 (UBA6 substrate) (complex: UBA6, Ubiquitin) up-regulates the activity of [this protein] by ubiquitination.
  Evidence (PMID 34199813; Homo sapiens): The ubiquitination process is mediated sequentially by three classes of enzymes consisting of a Ub-activating enzyme E1, a Ub-conjugating enzyme E2, and a Ub ligase E3. Ub is first activated by E1 in an adenosine 5′-triphosphate (ATP)-dependent manner t

Regulated entity: UBE2G2
Identifier: P60604
Protein name: Ubiquitin-conjugating enzyme E2 G2